Pathway figure: Tumor microenvironment influences the metabolic status of cancer cells with consequences for their metastatic potential
Paper: Pro-metastatic functions of lipoproteins and extracellular vesicles in the acidic tumor microenvironment. Anna Bång-Rudenstam, et al. Cancer Metastasis Rev. 2019;38(1):79-92. PMC6647379, F3
Candidate Homo sapiens genes, from OCR of the figure and alias matching: CA9, CD36, FAS, LDLR, HMGCR

Caption: The tumor microenvironment influences the metabolic status of cancer cells with consequences for their metastatic potential. Both exogenous lipids (e.g., FAs, LPs, or EVs) and endogenous lipids (obtained by FAS) can be stored in LDs, conferring a lipid-loaded cancer cell phenotype, which correlates with an increased metastatic potential. TME conditions can potentiate different aspects of lipid metabolism. Acidosis and hypoxia stimulate exogenous LP internalization via HSPGs, in a process that involves p-ERK signaling. The SREBP-dependent pathway represents a main lipogenic program and has been linked to metastasis. SREBP can be activated under acidic conditions through changes in pHi. Changes in ACC2 acetylation allow FAO to occur concomitantly with FAS in acidosis-adapted cells. Further, increased glutamine metabolism in acidosis-adapted cells due to changes in histone acetylation serves as a source of AcCoA that fuels FAS. Drugs targeting different lipid pathways constitute interesting therapeutics targeted at metastatic cells (shown in red). Extracellular acidosis-mediated effects are represented with yellow boxes. α-KG alpha-ketoglutarate, ACC2 acetyl-CoA carboxylase, ACAT Acyl-CoA cholesterol acyltransferase, AcCoA Acetyl CoA, CA9 carbonic anhydrase 9, CE cholesteryl ester, EV extracellular vesicle, FA fatty acid, FAO fatty acid oxidation, FAS fatty acid synthase, Glu glucose, GLUT1 glucose transporter 1, HMGCR HMGCoA reductase, HMGCS HMGCoA synthase, LDLR low-density lipoprotein receptor, LDs lipid droplets, LP lipoprotein, MCD methyl-β-cyclodextrin, MCT monocarboxylate transporter, OXPHOS oxidative phosphorylation, pHi intracellular pH, Pyr pyruvate, SREBP sterol regulatory element-binding protein
